Data on one enzyme class from the literature (BRENDA) (part 1 of 14)
Reaction and mechanism in Homo sapiens: NAD(P)H + H+ + O2 = NAD(P)+ + H2O2 (model of electron transport from NADPH to the terminal electron acceptor O2) [Umeki 1994b]; NAD(P)H + H+ + O2 = NAD(P)+ + H2O2 (a cytosolic C-terminal dehydrogenase domain includes an FAD cofactor and an NADPH substrate binding site. On activation, electrons are transferred from NADPH to FAD and across the membrane, via heme irons, to molecular oxygen, thus producing superoxide anion, which can be dismutated into hydrogen peroxide) [Lassegue 2012]
Natural substrates and products in Homo sapiens: NADPH + O2 -> NADP+ + O2- (enzyme is stimulated by phagocytizable particles) [Umeki 1994a]; NADPH + O2 -> NADP+ + O2- (part of defense mechanism against a wide variety of bacteria) [Umeki 1994b]; NAD(P)H + H+ + O2 -> NAD(P)+ + H2O2 (enzyme deficiency causes serious hypothyroidism) [Moreno 2002]; NAD(P)H + H+ + O2 -> NAD(P)+ + H2O2 (production of hydrogen peroxide in thyroid gland that is required for thyroid hormone synthesis) [Moreno 2002, De Deken 2002, De Deken 2000, Dupuy 1999, Leseney 1999, Caillou 2001, Ferreira 2003]; NAD(P)H + H+ + O2 -> NAD(P)+ + H2O2 (involved in Grave's disease) [Leseney 1999, Caillou 2001]; direct interaction of TLR4 with NAD(P)H oxidase 4 isozyme is essential for lipopolysaccharide-induced production of reactive oxygen species and activation of NF-kappaB [Park 2004]; the production of reactive oxygen species is initiated by the phygocyte NADPH oxidase [Ambruso 2004]; essential role of enzyme-generated reactive oxigen species in insulin-stimulated activation of hypoxia-inducible factor 1 [Biswas 2006]; formation of a complex consisting of enzyme, guanine exchange factor for Rac, betaPix, and enzyme organizer NoxO1 is a critical step in EGF-induced generation of reactive oxygen species [Park 2006]; enzyme isoform Nox3 plays an integral role in insulin-induced p42/44 MAPK signal transmission and VEGF-A production [Carnesecchi 2006]; subunit p40phox functions primarily to regulate Fcgamma receptor-induced NADPH oxidase activity rather than assembly of the enzyme, and stimulates superoxide production via a phosphoinositol 3-phosphate signal that increases after phagosome internalization [Tian 2008]; active NAD(P)H oxidase is required for vascular endothelial growth factor activation of phosphoinositide 3-kinase-Akt-forkhead, and p38 mitogen-activated kinase, but not extracellular signal-related kinase 1/2 or c-Jnu N-terminal kinase. The permissive role of NADPH oxidase on phosphoinositide 3-kinase-Akt-forkhead signaling is mediated at post-vascular endothelial growth factor receptor levels and involves the nonreceptor tyrosine kinase Src [Abid 2007]; NAD(P)H oxidase plays an essential role in maintaining basal levels of reactive oxygen species in NB-4 cells [Wang 2008]; the membrane-bound NADPH oxidase in phagocytes, gp91phox/Nox2, produces superoxide, a precursor of microbicidal oxidants, thereby playing a crucial role in host defense. Activation of gp91phox/Nox2 requires assembly with the cytosolic proteins p67phox and p47phox, each containing two SH3 domains. p67phox-SH3(N) specifically functions in gp91phox/Nox2 activation probably via facilitating oxidase assembly [Maehara 2009]
Natural substrates and products in Homo sapiens: NADPH oxidase mediates angiotensin II-stimulated protein synthesis downstream of the type 1 receptor AT1 in myometrium smooth muscle cells [Cui 2009]; Duox NADPH oxidases generate hydrogen peroxide at the air-liquid interface of the respiratory tract and at apical membranes of thyroid follicular cells [Luxen 2009]; chronic granulomatous disease is a rare inherited immunodeficiency syndrome caused by mutations in four genes encoding essential nicotinamide adenine dinucleotide phosphate (NADPH) oxidase complex components [Bakri 2009]; the potent anti-inflammatory, cytokine interleukin-10, acts as a down-regulator of the Nox1-based oxidase in the colon, and suggests an important role of ROS derived from Nox1-based oxidase in the initiation of inflammatory responses of the colon [Kamizato 2009]; NADPH + H+ + O2 -> NADP+ + H2O2 [McCaffrey 2010, Borbely 2010, Laleu 2010, Kleinschnitz 2010, El-Benna 2012, Lassegue 2012, Azouzi 2017, Cachat 2015, Antony 2013, Matsumoto 2014, Ameziane-El-Hassani 2015]; NADH + H+ + O2 -> NAD+ + H2O2 [El-Benna 2012, Antony 2013]; Nox4 can produce a higher hydrogen peroxide to superoxide ratio than Nox1 and Nox2. NOX2-produced superoxide can be released outside the cell when Nox2 is located at the plasma membrane, thus allowing it to intercept, e.g., with endothelial-derived nitric oxide before it reaches the adjacent smooth muscle cell layer in vessels [Lassegue 2012]; NADH + H+ + O2 -> NAD+ + H2O2 (2 electrons are transferred from cytosolic NADPH to FAD and in succession across the membrane, via redox changes in heme irons. Finally, each electron reduces a molecule of oxygen to a superoxide radical, which is subsequently released outside the cell or in a topologically equivalent compartment, such as a vesicle lumen) [Lassegue 2012]
Substrates and products in Homo sapiens: NADPH + O2 -> NADP+ + O2- [Umeki 1994b]; NAD(P)H + H+ + O2 -> NAD(P)+ + H2O2 [Moreno 2002, De Deken 2002, De Deken 2000, Dupuy 1999, Leseney 1999, Caillou 2001, Ferreira 2003]; NADH + H+ + O2 -> NAD+ + H2O2 [Leseney 1999, Arora 2010, Gao 2009, Wang 2010, Lassegue 2012]; NADPH + H+ + O2 -> NADP+ + H2O2 [Bissonnette 2008, Arora 2010, El-Benna 2010, Gao 2009, Wang 2010, Maraldi 2009]; NAD(P)H + H+ + O2 -> NAD(P)+ + H2O2 (NAD(P)H oxidase transfers electrons across membranes to oxygen and generate superoxide anions which rapidly dismutate to hydrogen peroxide) [Muller 2009]
Cofactors in Homo sapiens: FAD (cytochrome b558 of the multienzyme complex may contain FAD and heme) [Umeki 1994b]; FAD (binding site) [Moreno 2002, De Deken 2000]; FAD [Dupuy 1999, Leseney 1999, Arora 2010, Muller 2009, El-Benna 2010, Gao 2009, Wang 2010]; NADPH (binding site) [Dupuy 1999]; FMN (can replace for FAD) [Leseney 1999]; NADH (can replace NADPH) [Leseney 1999]; NADPH [Leseney 1999, Fu 2004, Banfi 2004a, Ambruso 2004, Arora 2010, Loughlin 2010, El-Benna 2012, Azouzi 2017, Cachat 2015, Antony 2013, Matsumoto 2014, Ameziane-El-Hassani 2015]; FAD (flavoprotein) [Caillou 2001]; heme [Arora 2010, Gao 2009]; NADH [Arora 2010, El-Benna 2012, Lassegue 2012, Antony 2013]; FAD (a dehydrogenase domain is binding FAD and NADPH, Nox1, Nox2, and Nox4 requires FAD and NADPH. Nox5 is similar to other Nox enzymes, with 6 transmembrane helices expected to bind 2 hemes and a cytosolic dehydrogenase domain including FAD and NADPH binding sites) [Lassegue 2012]; heme (4 conserved histidine residues in transmembrane helices III and V, thought to coordinate 2 heme molecules, mutation of these histidines abolishes binding to p22phox) [Lassegue 2012]; NADPH (a dehydrogenase domain is binding FAD and NADPH, Nox1, Nox2, and Nox4 requires FAD and NADPH. Nox5 is similar to other Nox enzymes, with 6 transmembrane helices expected to bind 2 hemes and a cytosolic dehydrogenase domain including FAD and NADPH binding sites) [Lassegue 2012]
Metals and ions in Homo sapiens: Ca2+ (regulates enzyme activity) [Moreno 2002, De Deken 2002, De Deken 2000, Dupuy 1999, Leseney 1999, Caillou 2001, Ferreira 2003]; Ca2+ (required for full activity) [De Deken 2000, Dupuy 1999]; Ca2+ (no activity without) [Leseney 1999]; Ca2+ (Ca2+-induced conformation change of NADPH oxidase 5 N-terminus leads to enzyme activation through an intramolecular interaction) [Banfi 2004a]; Ca2+ (generation of H2O2 by transfected isoform Duox2 depends on Ca2+) [Ameziane-El-Hassani 2005]; Ca2+ (store-operated Ca2+ entry is required at the beginning of NADPH oxidase activation in response to N-formyl-L-methionyl-L-leucyl-Lphenylalanine in neutrophil-like HL-60 cells. When extracellular Ca2+ is initially removed, early addition of Ca2+ after stimulation causes a complete restoration of Ca2+ entry and H2O2production. Both Ca2+ entry and H2O2 production are decreased by purported SOCE blockers, 2-aminoethoxydiphenyl borane (2-APB) and SK&F 96365. Ca2+ influx in HL-60 cells relies on different membrane transient receptor potential canonical channels and Orai1 for allowing NADPH oxidase activation) [Brechard 2008]; Ca2+ (an increase in cytosolic calcium concentration triggers high superoxide production by Nox5. Calcium induces binding of the N-terminal domain of Nox5 to the dehydrogenase domain, thus relieving autoinhibition. Two mechanisms may increase Nox5 sensitivity, allowing activation by resting calcium concentrations: (1) calcium-dependent binding of calmodulin to another site in the dehydrogenase domain157 and (2) phosphorylation of serine and threonine residues by protein kinase C and calcium/calmodulin-dependent kinase II) [Lassegue 2012]; Fe2+ (heme iron) [Lassegue 2012]; Ca2+ (the activity of NOX5 appears to be regulated by a self-contained Ca2+ binding domain, residues 1-169, the conformational change of the domain upon Ca2+ binding is essential for domain-domain interaction and superoxide production. Ca2+ binding to Ca2+ binding domain induces a conformational change that exposes hydrophobic patches and increases the quenching accessibilities of its Trp residues and 5-((((2-iodoacetyl)amino)ethyl)amino)naphthalene-1-sulfonic acid at Cys107, no significant changes in the secondary structures of Ca2+ binding domain upon metal binding. The C-terminal half of the domain has a higher Ca2+ binding affinity, a higher chemical stability, and a slow Ca2+ dissociation. the N- and C-terminal halves of the domain are not completely structurally independent) [Wei 2010]
Metals and ions in Homo sapiens: Mg2+ cannot substitute for Ca2+, metal binding/dissociation kinetics, overview [Wei 2010]

Enzyme: EC 1.6.3.1: NAD(P)H oxidase (H2O2-forming).
Synonyms: Atrbohc, AtrbohD NADPH oxidase, AtrbohF NADPH oxidase, dual oxidase, Duox, Duox-DuoxA NADPH oxidase, Duox1, Duox2, gp91phox, gp91phox/Nox2, KOD1, large NOX, LNOX, NAD(P)H oxidase, NAD(P)H oxidase 4, NADH oxidase, NADPH oxidase, NADPH oxidase 1, NADPH oxidase 4, NADPH oxidase 5, NADPH oxidase type 4, NADPHox, NAPDH oxidase, NOX, NOX1, Nox2, NOX3, Nox4, NOX5, p138 thyroid-oxidase, p138tox, p47phox, p67phox, phagocyte NADPH oxidase, phox, RBOH, RBOHB, RDH2, RdxA, renal oxidase, renox, Respiratory Burst Oxidase Homolog, SsNOX38, superoxide-generating NADPH oxidase, ThOX, ThOX2, thyroid NADPH oxidase, thyroid oxidase, thyroid oxidase 2, TK0304, TK0828, TK1186, TK1299, TK1481
BRENDA pathways: non-pathway related
Protein in Homo sapiens: multienzyme complex [Umeki 1994a]; multicomponent NADPH-oxidase consisting of a heterodimeric flavocytochrome b558, localized in the membrane and at least two cytosolic components p47-phox and p67-phox, enzyme plays a role in chronic granulomatous diseases, enzyme system is activated upon exposure to the appropriate stimuli leading to assembly in the plasma membrane of membrane-bound and cytosolic components [Umeki 1994b]; DUOX2 (Q9NRD8) [Moreno 2002, De Deken 2000, Dupuy 1999, Caillou 2001]; studied in [De Deken 2002, Ferreira 2003, Fu 2004, Banfi 2004a, Park 2004, Ambruso 2004, Biswas 2006, Petheo 2005, Djordjevic 2005, Li 2005, Steffen 2008, Choi 2007, Datla 2007a, Ceolotto 2007, Steffen 2007, Verchier 2007, Nishikawa 2007, Ahluwalia 2008, Pacquelet 2007, Nisimoto 2008, Shen 2008, Miyano 2007, Tian 2008, Owayed 2008, Brechard 2008]; studied in [Silver 2007, Dammanahalli 2008, Donini 2007, Borges de Oliveira-Junior 2007, Chen 2007c, Sheu 2008, Benavente 2008, Datla 2007b, Usatyuk 2007, Chen 2007d, Abid 2007, Block 2007, Bissonnette 2008, Benedyk 2007, Gauss 2007, Chiriac 2007, Steinkamp-Fenske 2007, Li 2008b, Wang 2008, Nitti 2007, Maehara 2009, Cui 2009, Bakri 2009, Kamizato 2009, Keith 2009]; studied in [Arora 2010, Muller 2009, El-Benna 2010, Gao 2009, Wang 2010, Maraldi 2009, McCaffrey 2010, Borbely 2010, Laleu 2010, Kleinschnitz 2010, Loughlin 2010, El-Benna 2012, Lassegue 2012, Wei 2010, Azouzi 2017, Cachat 2015, Antony 2013, Matsumoto 2014, Ameziane-El-Hassani 2015]; female [Leseney 1999]; isoform Duox2 [El Hassani 2005, Grasberger 2006]; isoform Nox1 [Park 2006]; isoform THOX2, patients with congenital thyroidism [Pfarr 2006]; isoform Nox3 [Carnesecchi 2006]; dual NADPH oxidases/peroxidases, Duox1 and Duox2. Regulation of expression by immunomodulatory Th1 and Th2 cytokines [Harper 2005]; isoforms Duox1, Duox2, stable transfection in HEK293 and Chinese hamster ovary cells. Enzymes demonstrate a functional NADPH/Ca2+-dependent H2O2-generating activity. Human Duox2 is more active than human Duox1, but only half as active as its porcine counterpart [Ameziane-El-Hassani 2005]; patients with sickle cell disease [Marcal 2008]; patients with idiopathic pulmonary arterial hypertension [Mittal 2007]; patients with bronchial asthma [Izakovicova Holla 2008]; isoform Nox4, expression in patients with neuroepithelial tumors [Shono 2008]; isoform Nox5-S [Si 2007]; patients with atherosclerosis [Terashima 2007]; isoform dual oxidase 2 [Grasberger 2007]
Protein in Homo sapiens: high-risk cardiac patients with aspirin resistance [Stef 2007]; DUOX2 (Q9NRD8), DUOX1 (Q9NRD9) [Luxen 2009]

References:
[Umeki 1994a] Umeki, S. Prostaglandin E1 and analogs of prostacyclin influencing superoxide production by the human neutrophil NADPH oxidase system (1994), Int. J. Biochem., 26, 1003-1008.
[Umeki 1994b] Umeki, S. Mechanisms for the activation/electron transfer of neutrophil NADPH-oxidase complex and molecular pathology of chronic granulomatous disease (1994), Ann. Hematol., 68, 267-277.
[Moreno 2002] Moreno, J.C.; Bikker, H.; Kempers, M.J.; van Trotsenburg, A.S.; Baas, F.; de Vijlder, J.J.; Vulsma, T.; Ris-Stalpers, C. Inactivating mutations in the gene for thyroid oxidase 2 (THOX2) and congenital hypothyroidism (2002), N. Engl. J. Med., 347, 95-102.
[De Deken 2002] De Deken, X.; Wang, D.; Dumont, J.E.; Miot, F. Characterization of ThOX proteins as components of the thyroid H2O2-generating system (2002), Exp. Cell Res., 273, 187-196.
[De Deken 2000] De Deken, X.; Wang, D.; Many, M.C.; Costagliola, S.; Libert, F.; Vassart, G.; Dumont, J.E.; Miot, F. Cloning of two human thyroid cDNAs encoding new members of the NADPH oxidase family (2000), J. Biol. Chem., 275, 23227-23233.
[Dupuy 1999] Dupuy, C.; Ohayon, R.; Valent, A.; Noel-Hudson, M.S.; Deme, D.; Virion, A. Purification of a novel flavoprotein involved in the thyroid NADPH oxidase. Cloning of the porcine and human cDNAs (1999), J. Biol. Chem., 274, 37265-37269.
[Leseney 1999] Leseney, A.M.; Deme, D.; Legue, O.; Ohayon, R.; Chanson, P.; Sales, J.P.; Pires de Carvalho, D.; Dupuy, C.; Virion, A. Biochemical characterization of a Ca2+/NAD(P)H-dependent H2O2 generator in human thyroid tissue (1999), Biochimie, 81, 373-380.
[Caillou 2001] Caillou, B.; Dupuy, C.; Lacroix, L.; Nocera, M.; Talbot, M.; Ohayon, R.; Deme, D.; Bidart, J.M.; Schlumberger, M.; Virion, A. Expression of reduced nicotinamide adenine dinucleotide phosphate oxidase (ThoX, LNOX, Duox) genes and proteins in human thyroid tissues (2001), J. Clin. Endocrinol. Metab., 86, 3351-3358.
[Ferreira 2003] Ferreira, A.C.F.; Cardoso, L.d.C.; Rosenthal, D.; Pires de Carvalho, D. Thyroid Ca2+/NADPH-dependent H2O2 generation is partially inhibited by propylthiouracil and methimazole (2003), Eur. J. Biochem., 270, 2363-2368.
[Fu 2004] Fu, H.; Bylund, J.; Karlsson, A.; Pellme, S.; Dahlgren, C. The mechanism for activation of the neutrophil NADPH-oxidase by the peptides formyl-Met-Leu-Phe and Trp-Lys-Tyr-Met-Val-Met differs from that for interleukin-8 (2004), Immunology, 112, 201-210.
[Banfi 2004a] Banfi, B.; Tirone, F.; Durussel, I.; Knisz, J.; Moskwa, P.; Molnar, G.Z.; Krause, K.H.; Cox, J.A. Mechanism of Ca2+ activation of the NADPH oxidase 5 (NOX5) (2004), J. Biol. Chem., 279, 18583-18591.
[Park 2004] Park, H.S.; Jung, H.Y.; Park, E.Y.; Kim, J.; Lee, W.J.; Bae, Y.S. Direct interaction of TLR4 with NAD(P)H oxidase 4 isozyme is essential for lipopolysaccharide-induced production of reactive oxygen species and activation of NF-kB (2004), J. Immunol., 173, 3589-3593.
[Ambruso 2004] Ambruso, D.R.; Cusack, N.; Thurman, G. NADPH oxidase activity of neutrophil specific granules: requirements for cytosolic components and evidence of assembly during cell activation (2004), Mol. Genet. Metab., 81, 313-321.
[El Hassani 2005] El Hassani, R.A.; Benfares, N.; Caillou, B.; Talbot, M.; Sabourin, J.; Belotte, V.; Morand, S.; Gnidehou, S.; Agnandji, D.; Ohayon, R.; Kaniewski, J.; Noel-Hudson, M.; Bidart, J.; Schlumberger, M.; Virion, A.; Dupuy, C. Dual oxidase2 is expressed all along the digestive tract (2005), Am. J. Physiol., 288, G933-G942.
[Biswas 2006] Biswas, S.; Gupta, M.K.; Chattopadhyay, D.; Mukhopadhyay, C.K. Insulin-induced activation of hypoxia inducible factor-1 requires generation of reactive oxygen species by NADPH oxidase (2006), Am. J. Physiol. Heart Circ. Physiol., 292, 758-766.
[Park 2006] Park, H.S.; Park, D.; Bae, Y.S. Molecular interaction of NADPH oxidase 1 with betaPix and Nox Organizer 1 (2006), Biochem. Biophys. Res. Commun., 339, 985-990.
[Petheo 2005] Petheo, G.L.; Demaurex, N. Voltage- and NADPH-dependence of electron currents generated by the phagocytic NADPH oxidase (2005), Biochem. J., 388, 485-491.
[Pfarr 2006] Pfarr, N.; Korsch, E.; Kaspers, S.; Herbst, A.; Stach, A.; Zimmer, C.; Pohlenz, J. Congenital hypothyroidism caused by new mutations in the thyroid oxidase 2 (THOX2) gene (2006), Clin. Endocrinol. (Oxf.), 65, 810-815.
[Carnesecchi 2006] Carnesecchi, S.; Carpentier, J.L.; Foti, M.; Szanto, I. Insulin-induced vascular endothelial growth factor expression is mediated by the NADPH oxidase NOX3 (2006), Exp. Cell Res., 312, 3413-3424.
[Harper 2005] Harper, R.W.; Xu, C.; Eiserich, J.P.; Chen, Y.; Kao, C.Y.; Thai, P.; Setiadi, H.; Wu, R. Differential regulation of dual NADPH oxidases/peroxidases, Duox1 and Duox2, by Th1 and Th2 cytokines in respiratory tract epithelium (2005), FEBS Lett., 579, 4911-4917.
[Djordjevic 2005] Djordjevic, T.; Pogrebniak, A.; BelAiba, R.S.; Bonello, S.; Wotzlaw, C.; Acker, H.; Hess, J.; Goerlach, A. The expression of the NADPH oxidase subunit p22phox is regulated by a redox-sensitive pathway in endothelial cells (2005), Free Radic. Biol. Med., 38, 616-630.
[Li 2005] Li, X.J.; Grunwald, D.; Mathieu, J.; Morel, F.; Stasia, M.J. Crucial role of two potential cytosolic regions of Nox2, 191TSSTKTIRRS200 and 484DESQANHFAVHHDEEKD500, on NADPH oxidase activation (2005), J. Biol. Chem., 280, 14962-14973.
[Ameziane-El-Hassani 2005] Ameziane-El-Hassani, R.; Morand, S.; Boucher, J.L.; Frapart, Y.M.; Apostolou, D.; Agnandji, D.; Gnidehou, S.; Ohayon, R.; Noel-Hudson, M.S.; Francon, J.; Lalaoui, K.; Virion, A.; Dupuy, C. Dual oxidase-2 has an intrinsic Ca2+-dependent H2O2-generating activity (2005), J. Biol. Chem., 280, 30046-30054.
[Grasberger 2006] Grasberger, H.; Refetoff, S. Identification of the maturation factor for dual oxidase. Evolution of an eukaryotic operon equivalent (2006), J. Biol. Chem., 281, 18269-18272.
[Marcal 2008] Marcal, L.E.; Dias-da-Motta, P.M.; Rehder, J.; Mamoni, R.L.; Blotta, M.H.; Whitney, C.B.; Newburger, P.E.; Costa, F.F.; Saad, S.T.; Condino-Neto, A. Up-regulation of NADPH oxidase components and increased production of interferon-gamma by leukocytes from sickle cell disease patients (2008), Am. J. Hematol., 83, 41-45.
[Steffen 2008] Steffen, Y.; Gruber, C.; Schewe, T.; Sies, H. Mono-O-methylated flavanols and other flavonoids as inhibitors of endothelial NADPH oxidase (2008), Arch. Biochem. Biophys., 469, 209-219.
[Choi 2007] Choi, S.I.; Jeong, C.S.; Cho, S.Y.; Lee, Y.S. Mechanism of apoptosis induced by apigenin in HepG2 human hepatoma cells: involvement of reactive oxygen species generated by NADPH oxidase (2007), Arch. Pharm. Res., 30, 1328-1335.
[Datla 2007a] Datla, S.R.; Peshavariya, H.; Dusting, G.J.; Mahadev, K.; Goldstein, B.J.; Jiang, F. Important role of Nox4 type NADPH oxidase in angiogenic responses in human microvascular endothelial cells in vitro (2007), Arterioscler. Thromb. Vasc. Biol., 27, 2319-2324.
[Ceolotto 2007] Ceolotto, G.; Gallo, A.; Papparella, I.; Franco, L.; Murphy, E.; Iori, E.; Pagnin, E.; Fadini, G.P.; Albiero, M.; Semplicini, A.; Avogaro, A. Rosiglitazone reduces glucose-induced oxidative stress mediated by NAD(P)H oxidase via AMPK-dependent mechanism (2007), Arterioscler. Thromb. Vasc. Biol., 27, 2627-2633.
[Steffen 2007] Steffen, Y.; Schewe, T.; Sies, H. (-)-Epicatechin elevates nitric oxide in endothelial cells via inhibition of NADPH oxidase (2007), Biochem. Biophys. Res. Commun., 359, 828-833.
[Verchier 2007] Verchier, Y.; Lardy, B.; Nguyen, M.V.; Morel, F.; Arbault, S.; Amatore, C. Concerted activities of nitric oxide synthases and NADPH oxidases in PLB-985 cells (2007), Biochem. Biophys. Res. Commun., 361, 493-498.
[Nishikawa 2007] Nishikawa, H.; Wakano, K.; Kitani, S. Inhibition of NADPH oxidase subunits translocation by tea catechin EGCG in mast cell (2007), Biochem. Biophys. Res. Commun., 362, 504-509.
[Ahluwalia 2008] Ahluwalia, J. Characterisation of electron currents generated by the human neutrophil NADPH oxidase (2008), Biochem. Biophys. Res. Commun., 368, 656-661.
[Pacquelet 2007] Pacquelet, S.; Johnson, J.L.; Ellis, B.A.; Brzezinska, A.A.; Lane, W.S.; Munafo, D.B.; Catz, S.D. Cross-talk between IRAK-4 and the NADPH oxidase (2007), Biochem. J., 403, 451-461.
[Nisimoto 2008] Nisimoto, Y.; Tsubouchi, R.; Diebold, B.A.; Qiao, S.; Ogawa, H.; Ohara, T.; Tamura, M. Activation of NADPH oxidase 1 in tumor colon epithelial cell (2008), Biochem. J., 415, 57-65.
[Shen 2008] Shen, K.; Sergeant, S.; Hantgan, R.R.; McPhail, L.C.; Horita, D.A. Mutations in the PX-SH3A linker of p47phox decouple PI(3,4)P2 binding from NADPH oxidase activation (2008), Biochemistry, 47, 8855-8865.
[Miyano 2007] Miyano, K.; Sumimoto, H. Role of the small GTPase Rac in p22phox-dependent NADPH oxidases (2007), Biochimie, 89, 1133-1144.
[Tian 2008] Tian, W.; Li, X.J.; Stull, N.D.; Ming, W.; Suh, C.I.; Bissonnette, S.A.; Yaffe, M.B.; Grinstein, S.; Atkinson, S.J.; Dinauer, M.C. Fc{gamma}R-stimulated activation of the NADPH oxidase: Phosphoinositide binding protein p40phox regulates NADPH oxidase activity after enzyme assembly on the phagosome (2008), Blood, 112, 3867-3877.
[Owayed 2008] Owayed, A.; Dhaunsi, G.S.; Al-Mukhaizeem, F. Nitric oxide-mediated activation of NADPH oxidase by salbutamol during acute asthma in children (2008), Cell Biochem. Funct., 26, 603-608.
[Brechard 2008] Brechard, S.; Melchior, C.; Plancon, S.; Schenten, V.; Tschirhart, E.J. Store-operated Ca(2+) channels formed by TRPC1, TRPC6 and Orai1 and non-store-operated channels formed by TRPC3 are involved in the regulation of NADPH oxidase in HL-60 granulocytes (2008), Cell Calcium, 44, 492-506.
[Mittal 2007] Mittal, M.; Roth, M.; Koenig, P.; Hofmann, S.; Dony, E.; Goyal, P.; Selbitz, A.C.; Schermuly, R.T.; Ghofrani, H.A.; Kwapiszewska, G.; Kummer, W.; Klepetko, W.; Hoda, M.A.; Fink, L.; Haenze, J.; Seeger, W.; Grimminger, F.; Schmidt, H.H.; Weissmann, N. Hypoxia-dependent regulation of nonphagocytic NADPH oxidase subunit NOX4 in the pulmonary vasculature (2007), Circ. Res., 101, 258-267.
[Silver 2007] Silver, A.E.; Beske, S.D.; Christou, D.D.; Donato, A.J.; Moreau, K.L.; Eskurza, I.; Gates, P.E.; Seals, D.R. Overweight and obese humans demonstrate increased vascular endothelial NAD(P)H oxidase-p47(phox) expression and evidence of endothelial oxidative stress (2007), Circulation, 115, 627-637.
[Dammanahalli 2008] Dammanahalli, J.K.; Sun, Z. Endothelin-1 inhibits NADPH oxidase activity in human abdominal aortic endothelial cells: A novel function of ETB1 receptors (2008), Endocrinology, 149, 4979-4987.
[Donini 2007] Donini, M.; Zenaro, E.; Tamassia, N.; Dusi, S. NADPH oxidase of human dendritic cells: role in Candida albicans killing and regulation by interferons, dectin-1 and CD206 (2007), Eur. J. Immunol., 37, 1194-1203.
[Borges de Oliveira-Junior 2007] Borges de Oliveira-Junior, E.; Thomazzi, S.M.; Rehder, J.; Antunes, E.; Condino-Neto, A. Effects of BAY 41-2272, an activator of nitric oxide-independent site of soluble guanylate cyclase, on human NADPH oxidase system from THP-1 cells (2007), Eur. J. Pharmacol., 567, 43-49.
[Chen 2007c] Chen, C.Y.; Liu, T.Z.; Chen, C.H.; Wu, C.C.; Cheng, J.T.; Yiin, S.J.; Shih, M.K.; Wu, M.J.; Chern, C.L. Isoobtusilactone A-induced apoptosis in human hepatoma Hep G2 cells is mediated via increased NADPH oxidase-derived reactive oxygen species (ROS) production and the mitochondria-associated apoptotic mechanisms (2007), Food Chem. Toxicol., 45, 1268-1276.
[Sheu 2008] Sheu, M.L.; Chiang, C.K.; Tsai, K.S.; Ho, F.M.; Weng, T.I.; Wu, H.Y.; Liu, S.H. Inhibition of NADPH oxidase-related oxidative stress-triggered signaling by honokiol suppresses high glucose-induced human endothelial cell apoptosis (2008), Free Radic. Biol. Med., 44, 2043-2050.
[Benavente 2008] Benavente, C.A.; Jacobson, E.L. Niacin restriction upregulates NADPH oxidase and reactive oxygen species (ROS) in human keratinocytes (2008), Free Radic. Biol. Med., 44, 527-537.
[Datla 2007b] Datla, S.R.; Dusting, G.J.; Mori, T.A.; Taylor, C.J.; Croft, K.D.; Jiang, F. Induction of heme oxygenase-1 in vivo suppresses NADPH oxidase derived oxidative stress (2007), Hypertension, 50, 636-642.
[Izakovicova Holla 2008] Izakovicova Holla, L.; Kankova, K.; Znojil, V. Haplotype analysis of the NADPH oxidase p22 gene in patients with bronchial asthma (2008), Int. Arch. Allergy Immunol., 148, 73-80.
[Shono 2008] Shono, T.; Yokoyama, N.; Uesaka, T.; Kuroda, J.; Takeya, R.; Yamasaki, T.; Amano, T.; Mizoguchi, M.; Suzuki, S.O.; Niiro, H.; Miyamoto, K.; Akashi, K.; Iwaki, T.; Sumimoto, H.; Sasaki, T. Enhanced expression of NADPH oxidase Nox4 in human gliomas and its roles in cell proliferation and survival (2008), Int. J. Cancer, 123, 787-792.
[Si 2007] Si, J.; Fu, X.; Behar, J.; Wands, J.; Beer, D.G.; Souza, R.F.; Spechler, S.J.; Lambeth, D.; Cao, W. NADPH oxidase NOX5-S mediates acid-induced cyclooxygenase-2 expression via activation of NF-kappaB in Barretts esophageal adenocarcinoma cells (2007), J. Biol. Chem., 282, 16244-16255.
[Usatyuk 2007] Usatyuk, P.V.; Romer, L.H.; He, D.; Parinandi, N.L.; Kleinberg, M.E.; Zhan, S.; Jacobson, J.R.; Dudek, S.M.; Pendyala, S.; Garcia, J.G.; Natarajan, V. Regulation of hyperoxia-induced NADPH oxidase activation in human lung endothelial cells by the actin cytoskeleton and cortactin (2007), J. Biol. Chem., 282, 23284-23295.
[Chen 2007d] Chen, J.; He, R.; Minshall, R.D.; Dinauer, M.C.; Ye, R.D. Characterization of a mutation in the Phox homology domain of the NADPH oxidase component p40phox identifies a mechanism for negative regulation of superoxide production (2007), J. Biol. Chem., 282, 30273-30284.
[Abid 2007] Abid, M.R.; Spokes, K.C.; Shih, S.C.; Aird, W.C. NADPH oxidase activity selectively modulates vascular endothelial growth factor signaling pathways (2007), J. Biol. Chem., 282, 35373-35385.
[Block 2007] Block, K.; Gorin, Y.; Hoover, P.; Williams, P.; Chelmicki, T.; Clark, R.A.; Yoneda, T.; Abboud, H.E. NAD(P)H oxidases regulate HIF-2alpha protein expression (2007), J. Biol. Chem., 282, 8019-8026.
[Bissonnette 2008] Bissonnette, S.A.; Glazier, C.M.; Stewart, M.Q.; Brown, G.E.; Ellson, C.D.; Yaffe, M.B. Phosphatidylinositol 3-phosphate-dependent and -independent functions of p40phox in activation of the neutrophil NADPH oxidase (2008), J. Biol. Chem., 283, 2108-2119.
[Benedyk 2007] Benedyk, M.; Sopalla, C.; Nacken, W.; Bode, G.; Melkonyan, H.; Banfi, B.; Kerkhoff, C. HaCaT keratinocytes overexpressing the S100 proteins S100A8 and S100A9 show increased NADPH oxidase and NF-kappaB activities (2007), J. Invest. Dermatol., 127, 2001-2011.
[Gauss 2007] Gauss, K.A.; Nelson-Overton, L.K.; Siemsen, D.W.; Gao, Y.; DeLeo, F.R.; Quinn, M.T. Role of NF-kappaB in transcriptional regulation of the phagocyte NADPH oxidase by tumor necrosis factor-alpha (2007), J. Leukoc. Biol., 82, 729-741.
[Chiriac 2007] Chiriac, M.T.; Roesler, J.; Sindrilaru, A.; Scharffetter-Kochanek, K.; Zillikens, D.; Sitaru, C. NADPH oxidase is required for neutrophil-dependent autoantibody-induced tissue damage (2007), J. Pathol., 212, 56-65.
[Steinkamp-Fenske 2007] Steinkamp-Fenske, K.; Bollinger, L.; Xu, H.; Yao, Y.; Horke, S.; Foerstermann, U.; Li, H. Reciprocal regulation of endothelial nitric-oxide synthase and NADPH oxidase by betulinic acid in human endothelial cells (2007), J. Pharmacol. Exp. Ther., 322, 836-842.
[Li 2008b] Li, H.; Hortmann, M.; Daiber, A.; Oelze, M.; Ostad, M.A.; Schwarz, P.M.; Xu, H.; Xia, N.; Kleschyov, A.L.; Mang, C.; Warnholtz, A.; Muenzel, T.; Foerstermann, U. Cyclooxygenase 2-selective and nonselective nonsteroidal anti-inflammatory drugs induce oxidative stress by up-regulating vascular NADPH oxidases (2008), J. Pharmacol. Exp. Ther., 326, 745-753.
[Terashima 2007] Terashima, M.; Inoue, N.; Ohashi, Y.; Yokoyama, M. Relationship between coronary plaque formation and NAD(P)H oxidase-derived reactive oxygen species - comparison of intravascular ultrasound finding of atherosclerotic lesions with histochemical characteristics- (2007), Kobe J. Med. Sci., 53, 107-117.
[Wang 2008] Wang, J.; Li, L.; Cang, H.; Shi, G.; Yi, J. NADPH oxidase-derived reactive oxygen species are responsible for the high susceptibility to arsenic cytotoxicity in acute promyelocytic leukemia cells (2008), Leuk. Res., 32, 429-436.
[Grasberger 2007] Grasberger, H.; De Deken, X.; Miot, F.; Pohlenz, J.; Refetoff, S. Missense mutations of dual oxidase 2 (DUOX2) implicated in congenital hypothyroidism have impaired trafficking in cells reconstituted with DUOX2 maturation factor (2007), Mol. Endocrinol., 21, 1408-1421.
[Nitti 2007] Nitti, M.; Furfaro, A.L.; Traverso, N.; Odetti, P.; Storace, D.; Cottalasso, D.; Pronzato, M.A.; Marinari, U.M.; Domenicotti, C. PKC delta and NADPH oxidase in AGE-induced neuronal death (2007), Neurosci. Lett., 416, 261-265.
[Stef 2007] Stef, G.; Csiszar, A.; Ziangmin, Z.; Ferdinandy, P.; Ungvari, Z.; Veress, G. Inhibition of NAD(P)H oxidase attenuates aggregation of platelets from high-risk cardiac patients with aspirin resistance (2007), Pharmacol. Rep., 59, 428-436.
[Maehara 2009] Maehara, Y.; Miyano, K.; Sumimoto, H. Role for the first SH3 domain of p67phox in activation of superoxide-producing NADPH oxidases (2009), Biochem. Biophys. Res. Commun., 379, 589-593.
[Cui 2009] Cui, X.; Chang, B.; Myatt, L. Expression and distribution of NADPH oxidase isoforms in human myometrium - role in angiotensin II-induced hypertrophy (2009), Biol. Reprod., 82, 305-312.
[Luxen 2009] Luxen, S.; Noack, D.; Frausto, M.; Davanture, S.; Torbett, B.E.; Knaus, U.G. Heterodimerization controls localization of Duox-DuoxA NADPH oxidases in airway cells (2009), J. Cell Sci., 122, 1238-1247.
[Bakri 2009] Bakri, F.G.; Martel, C.; Khuri-Bulos, N.; Mahafzah, A.; El-Khateeb, M.S.; Al-Wahadneh, A.M.; Hayajneh, W.A.; Hamamy, H.A.; Maquet, E.; Molin, M.; Stasia, M.J. First report of clinical, functional, and molecular investigation of chronic granulomatous disease in nine Jordanian families (2009), J. Clin. Immunol., 29, 215-230.
[Kamizato 2009] Kamizato, M.; Nishida, K.; Masuda, K.; Takeo, K.; Yamamoto, Y.; Kawai, T.; Teshima-Kondo, S.; Tanahashi, T.; Rokutan, K. Interleukin 10 inhibits interferon gamma- and tumor necrosis factor alpha-stimulated activation of NADPH oxidase 1 in human colonic epithelial cells and the mouse colon (2009), J. Gastroenterol., 44, 1172-1184.
[Keith 2009] Keith, K.E.; Hynes, D.W.; Sholdice, J.E.; Valvano, M.A. Delayed association of the NADPH oxidase complex with macrophage vacuoles containing the opportunistic pathogen Burkholderia cenocepacia (2009), Microbiology, 155, 1004-1015.
[Arora 2010] Arora, S.; Vaishya, R.; Dabla, P.K.; Singh, B. NAD(P)H oxidases in coronary artery disease (2010), Adv. Clin. Chem., 50, 65-86.
[Muller 2009] Muller, G.; Morawietz, H. Nitric oxide, NAD(P)H oxidase, and atherosclerosis (2009), Antioxid. Redox Signal., 11, 1711-1731.
[El-Benna 2010] El-Benna, J.; Dang, P.M.; Perianin, A. Peptide-based inhibitors of the phagocyte NADPH oxidase (2010), Biochem. Pharmacol., 80, 778-785.
[Gao 2009] Gao, L.; Mann, G.E. Vascular NAD(P)H oxidase activation in diabetes: a double-edged sword in redox signalling (2009), Cardiovasc. Res., 82, 9-20.
[Wang 2010] Wang, S.; Zhang, M.; Liang, B.; Xu, J.; Xie, Z.; Liu, C.; Viollet, B.; Yan, D.; Zou, M.H. AMPKalpha2 deletion causes aberrant expression and activation of NAD(P)H oxidase and consequent endothelial dysfunction in vivo: role of 26S proteasomes (2010), Circ. Res., 106, 1117-1128.
[Maraldi 2009] Maraldi, T.; Prata, C.; Vieceli Dalla Sega, F.; Caliceti, C.; Zambonin, L.; Fiorentini, D.; Hakim, G. NAD(P)H oxidase isoform Nox2 plays a prosurvival role in human leukaemia cells (2009), Free Radic. Res., 43, 1111-1121.
[McCaffrey 2010] McCaffrey, R.L.; Schwartz, J.T.; Lindemann, S.R.; Moreland, J.G.; Buchan, B.W.; Jones, B.D.; Allen, L.A. Multiple mechanisms of NADPH oxidase inhibition by type A and type B Francisella tularensis (2010), J. Leukoc. Biol., 88, 791-805.
[Borbely 2010] Borbely, G.; Szabadkai, I.; Horvath, Z.; Marko, P.; Varga, Z.; Breza, N.; Baska, F.; Vantus, T.; Huszar, M.; Geiszt, M.; Hunyady, L.; Buday, L.; Orfi, L.; Keri, G. Small-molecule inhibitors of NADPH oxidase 4 (2010), J. Med. Chem., 53, 6758-6762.
[Laleu 2010] Laleu, B.; Gaggini, F.; Orchard, M.; Fioraso-Cartier, L.; Cagnon, L.; Houngninou-Molango, S.; Gradia, A.; Duboux, G.; Merlot, C.; Heitz, F.; Szyndralewiez, C.; Page, P. First in class, potent, and orally bioavailable NADPH oxidase isoform 4 (Nox4) inhibitors for the treatment of idiopathic pulmonary fibrosis (2010), J. Med. Chem., 53, 7715-7730.
[Kleinschnitz 2010] Kleinschnitz, C.; Grund, H.; Wingler, K.; Armitage, M.E.; Jones, E.; Mittal, M.; Barit, D.; Schwarz, T.; Geis, C.; Kraft, P.; et al Post-stroke inhibition of induced NADPH oxidase type 4 prevents oxidative stress and neurodegeneration (2010), PLoS Biol., 8, e1000479.
[Loughlin 2010] Loughlin, D.T.; Artlett, C.M. Precursor of advanced glycation end products mediates ER-stress-induced caspase-3 activation of human dermal fibroblasts through NAD(P)H oxidase 4 (2010), PLoS ONE, 5, e11093.
[El-Benna 2012] El-Benna, J.; Dang, P.M.; Perianin, A. Towards specific NADPH oxidase inhibition by small synthetic peptides (2012), Cell. Mol. Life Sci., 69, 2307-2314.
[Lassegue 2012] Lassegue, B.; San Martin, A.; Griendling, K.K. Biochemistry, physiology, and pathophysiology of NADPH oxidases in the cardiovascular system (2012), Circ. Res., 110, 1364-1390.
[Wei 2010] Wei, C.C.; Motl, N.; Levek, K.; Chen, L.Q.; Yang, Y.P.; Johnson, T.; Hamilton, L.; Stuehr, D.J. Conformational States and kinetics of the calcium binding domain of NADPH oxidase 5 (2010), Open Biochem. J., 4, 59-67.
[Azouzi 2017] Azouzi, N.; Cailloux, J.; Cazarin, J.M.; Knauf, J.A.; Cracchiolo, J.; Al Ghuzlan, A.; Hartl, D.; Polak, M.; Carre, A.; El Mzibri, M.; Filali-Maltouf, A.; Al Bouzidi, A.; Schlumberger, M.; Fagin, J.A.; Ameziane-El-Hassani, R.; Dupuy, C. NADPH oxidase NOX4 is a critical mediator of BRAF(V600E)-induced downregulation of the sodium/iodide symporter in papillary thyroid carcinomas (2017), Antioxid. Redox Signal., 26, 864-877 .
[Cachat 2015] Cachat, J.; Deffert, C.; Hugues, S.; Krause, K.H. Phagocyte NADPH oxidase and specific immunity (2015), Clin. Sci., 128, 635-648 .
[Antony 2013] Antony, S.; Wu, Y.; Hewitt, S.M.; Anver, M.R.; Butcher, D.; Jiang, G.; Meitzler, J.L.; Liu, H.; Juhasz, A.; Lu, J.; Roy, K.K.; Doroshow, J.H. Characterization of NADPH oxidase 5 expression in human tumors and tumor cell lines with a novel mouse monoclonal antibody (2013), Free Radic. Biol. Med., 65, 497-508 .
[Matsumoto 2014] Matsumoto, M.; Katsuyama, M.; Iwata, K.; Ibi, M.; Zhang, J.; Zhu, K.; Nauseef, W.M.; Yabe-Nishimura, C. Characterization of N-glycosylation sites on the extracellular domain of NOX1/NADPH oxidase (2014), Free Radic. Biol. Med., 68, 196-204 .
[Ameziane-El-Hassani 2015] Ameziane-El-Hassani, R.; Talbot, M.; de Souza Dos Santos, M.C.; Al Ghuzlan, A.; Hartl, D.; Bidart, J.M.; De Deken, X.; Miot, F.; Diallo, I.; de Vathaire, F.; Schlumberger, M.; Dupuy, C. NADPH oxidase DUOX1 promotes long-term persistence of oxidative stress after an exposure to irradiation (2015), Proc. Natl. Acad. Sci. USA, 112, 5051-5056 .